Text mining of the figure suggests these Homo sapiens genes: SFRP1, PTEN, CTNNB1, APC, KRAS, CDH1

Caption: The mechanism that result in aberrant Wnt/β-catenin signaling in colon cancer. There include genetic like inactivating and activating mutations or epigenetic changes like DNA hypermethylation of Wnt pathway components; Meanwhile, another cause involves genetic and/or expression changes of oncogenes or tumor suppressors outside Wnt pathway.
Paper: Crosstalk between Wnt/β-catenin and Hedgehog/Gli signaling pathways in colon cancer and implications for therapy . Li Song, et al. Cancer Biol Ther. 2015 Jan;16(1):1-7. PMC4622601, Figure 1
Pathway figure: Mechanism that result in aberrant Wnt/Beta-catenin signaling in colon cancer
